b4galt5 (ZFIN:ZDB-GENE-060628-3)
GO-CAM causal activity model. Organism: Danio rerio.

Annotated activities:
- b4galt5 acts causally upstream of or within dorsal/ventral axis specification [PMID 16672343]
- b4galt5 acts causally upstream of or within positive regulation of BMP signaling pathway [PMID 16672343]
- b4galt5 acts causally upstream of or within proteoglycan biosynthetic process [PMID 16672343]
- b4galt5 acts causally upstream of or within otolith development [PMID 16672343]